Glycolysis I (SMP0002312, PW002386)

Organism: Saccharomyces cerevisiae
Category: Metabolite Pathway / Metabolic

Description:
Glycolysis is a metabolic pathway with sequence of ten reactions involving ten intermediate compounds that converts glucose to pyruvate. Glycolysis release free energy for forming high energy compound such as ATP and NADH. Glycolysis is consisted of two phases, which one of them is chemical priming phase and second phase is energy-yielding phase. As the starting compound of chemical priming phase, D-glucose can be obtained from galactose metabolism or imported by monosaccharide-sensing protein 1 from outside of cell. D-Glucose is catalyzed by probable hexokinase-like 2 protein to form glucose 6-phosphate which is powered by ATP. Glucose 6-phosphate transformed to fructose 6-phosphate by glucose-6-phosphate isomerase, which the later compound will be converted to fructose 1,6-bisphosphate, which is the last reaction of chemical priming phase by 6-phosphofructokinase with cofactor magnesium, and it is also powered by ATP. Before entering the second phase, aldolase catalyzing the hydrolysis of F1,6BP into dihydroxyacetone phosphate and glyceraldehyde 3-phosphate. Dihydroxyacetone phosphate and glyceraldehyde 3-phosphate can convert to each other bidirectionally by facilitation of triosephosphate isomerase. The second phase of glycolysis is yielding-energy phase that produce ATP and NADH. At the first step, D-glyceraldehyde 3-phosphate is catalyzed to glyceric acid 1,3-biphosphate by glyceraldehyde-3-phosphate dehydrogenase with NAD, which also generate NADH. ATP is generated through the reaction that convert glyceric acid 1,3-biphosphate to 3-phosphoglyceric acid. Phosphoglycerate mutase 2 catalyze 3-phosphoglyceric acid to 2-Phospho-D-glyceric acid, and alpha-enolase with cofactor magnesium catalyzes 2-Phospho-D-glyceric acid to phosphoenolpyruvic acid. Eventually, plastidial pyruvate kinase 4 converts phosphoenolpyruvic acid to pyruvate with cofactor magnesium and potassium and ADP. Pyruvate will undergo pyruvate metabolism, tyrosine metabolism and pantothenate and CoA biosynthesis.

Proteins:
Triosephosphate isomerase (TPI1, P00942); ATP-dependent 6-phosphofructokinase subunit alpha (PFK1, P16861); Phosphoglycerate mutase 2 (GPM2, Q12008); Glyceraldehyde-3-phosphate dehydrogenase 1 (TDH1, P00360); Glucose-6-phosphate isomerase (PGI1, P12709); Broad-specificity phosphatase YOR283W (YOR283W, Q12040); Pyruvate kinase 1 (CDC19, P00549); Uncharacterized isomerase YNR071C (YNR071C, P53757); Putative glucokinase-2 (EMI2, Q04409); General alpha-glucoside permease (MAL11, P53048)

Metabolites:
2,3-Diphosphoglyceric acid; 2-Phospho-D-glyceric acid; 3-Phosphoglyceric acid; Adenosine diphosphate; Adenosine triphosphate; D-Glucose; D-Glyceraldehyde 3-phosphate; Dihydroxyacetone phosphate; Fructose 1,6-bisphosphate; Fructose 6-phosphate; Glucose 1-phosphate; Glucose 6-phosphate; Glyceric acid 1,3-biphosphate; NAD; NADH; Phosphate; Phosphoenolpyruvic acid; Phosphoric acid; Pyruvic acid; Water; α-D-Glucose; β-D-Glucose; β-D-Glucose 6-phosphate

Reactions:
1. Glucose 1-phosphate + Water => Phosphate + D-Glucose; EC 3.1.3.9; in Cytosol
2. Transport: D-Glucose [Cytosol] => D-Glucose; transporter: General alpha-glucoside permease (MAL11)
3. Adenosine triphosphate + D-Glucose => Glucose 6-phosphate + Adenosine diphosphate; catalysed by Putative glucokinase-2 (EMI2); EC 2.7.1.1; in Cytosol
4. Adenosine triphosphate + α-D-Glucose => Glucose 6-phosphate + Adenosine diphosphate; catalysed by Putative glucokinase-2 (EMI2); EC 2.7.1.1; in Cytosol
5. α-D-Glucose <=> β-D-Glucose; catalysed by Uncharacterized isomerase YNR071C (YNR071C); EC 5.1.3.3; in Cytosol
6. Adenosine triphosphate + β-D-Glucose => Adenosine diphosphate + β-D-Glucose 6-phosphate; catalysed by Putative glucokinase-2 (EMI2); EC 2.7.1.1; in Cytosol
7. β-D-Glucose 6-phosphate <=> Fructose 6-phosphate; catalysed by Glucose-6-phosphate isomerase (PGI1); EC 5.3.1.9; in Cytosol
8. Fructose 6-phosphate + Adenosine triphosphate => Adenosine diphosphate + Fructose 1,6-bisphosphate; catalysed by ATP-dependent 6-phosphofructokinase subunit alpha (PFK1); EC 2.7.1.11
9. Fructose 1,6-bisphosphate => Dihydroxyacetone phosphate + D-Glyceraldehyde 3-phosphate; catalysed by Fructose-bisphosphate aldolase A; EC 4.1.2.13; in Cytosol
10. Dihydroxyacetone phosphate <=> D-Glyceraldehyde 3-phosphate; catalysed by Triosephosphate isomerase (TPI1); EC 5.3.1.1; in Cytosol
11. NAD + Phosphoric acid + D-Glyceraldehyde 3-phosphate <=> NADH + Glyceric acid 1,3-biphosphate; catalysed by Glyceraldehyde-3-phosphate dehydrogenase (TDH1); in Cytosol
12. Glyceric acid 1,3-biphosphate <=> 2,3-Diphosphoglyceric acid; catalysed by Bisphosphoglycerate mutase (GPM2); in Cytosol
13. Water + 2,3-Diphosphoglyceric acid <=> 3-Phosphoglyceric acid + Phosphate; catalysed by Broad-specificity phosphatase YOR283W (YOR283W)
14. 3-Phosphoglyceric acid <=> 2-Phospho-D-glyceric acid; catalysed by Phosphoglycerate mutase 2 (GPM2); in Cytosol
15. 2-Phospho-D-glyceric acid <=> Water + Phosphoenolpyruvic acid; EC 4.2.1.11
16. Water + 2,3-Diphosphoglyceric acid <=> 3-Phosphoglyceric acid + Phosphate; catalysed by Bisphosphoglycerate mutase (GPM2)
17. Adenosine diphosphate + Glyceric acid 1,3-biphosphate => Adenosine triphosphate + 3-Phosphoglyceric acid; in Cytosol
18. Fructose 6-phosphate <=> Glucose 6-phosphate; catalysed by Glucose-6-phosphate isomerase (PGI1); EC 5.3.1.9; in Cytosol
19. Pyruvic acid + Adenosine triphosphate <=> Adenosine diphosphate + Phosphoenolpyruvic acid; catalysed by Pyruvate kinase PKLR (CDC19); EC 2.7.1.40

Linked pathways:
Galactose Metabolism (SMP0000043) via D-Glucose; Starch and Sucrose Metabolism (SMP0000058) via Glucose 1-phosphate; Nucleotide Sugars Metabolism (SMP0000010) via Glucose 1-phosphate

References:
PMID 16742819, PMID 9169867, PMID 24374639, PMID 9832517, PMID 9169873, PMID 17322287, PMID 8346681, PMID 3072254, PMID 3071735, PMID 2528496, PMID 9090057